MNXR161329: Phospholipid: diacylglycerol acyltransferase (16:1(9Z)/20:5(5Z,8Z,11Z,14Z,17Z)/18:1(9Z))

Reaction: 1,2-Diacyl-sn-glycerol(16:1(9Z)/20:5(5Z,8Z,11Z,14Z,17Z)) (MNXM1091529) + Phosphatidylcholine(20:5(5Z,8Z,11Z,14Z,17Z)/18:1(9Z)) (MNXM1093798) = 1-20:5(5Z,8Z,11Z,14Z,17Z)-2-lysophosphatidylcholine (MNXM1091654) + Triacylglycerol (16:1(9Z)/20:5(5Z,8Z,11Z,14Z,17Z)/18:1(9Z)) (MNXM1094206)
Not balanced or not checked.
Compounds:
- 1,2-Diacyl-sn-glycerol(16:1(9Z)/20:5(5Z,8Z,11Z,14Z,17Z)) (MNXM1091529; biggM:12dgr1619Z205n3)
- Phosphatidylcholine(20:5(5Z,8Z,11Z,14Z,17Z)/18:1(9Z)) (MNXM1093798; biggM:pc205n31819Z)
- 1-20:5(5Z,8Z,11Z,14Z,17Z)-2-lysophosphatidylcholine (MNXM1091654; biggM:1agpc205)
- Triacylglycerol (16:1(9Z)/20:5(5Z,8Z,11Z,14Z,17Z)/18:1(9Z)) (MNXM1094206; biggM:tag1619Z205n31819Z)

The same reaction in each source database:
- BiGG PLDAGAT_HDE_EPA_OLE_PC_6_c (Phospholipid: diacylglycerol acyltransferase (16:1(9Z)/20:5(5Z,8Z,11Z,14Z,17Z)/18:1(9Z))): 1-20:5(5Z,8Z,11Z,14Z,17Z)-2-lysophosphatidylcholine + Triacylglycerol (16:1(9Z)/20:5(5Z,8Z,11Z,14Z,17Z)/18:1(9Z)) = 1,2-Diacyl-sn-glycerol(16:1(9Z)/20:5(5Z,8Z,11Z,14Z,17Z)) + Phosphatidylcholine(20:5(5Z,8Z,11Z,14Z,17Z)/18:1(9Z))
